Candidate Homo sapiens genes, from OCR of the figure and alias matching: P2RX2, ATP8A2, GFAP, IL6, CRK, MAPK14, MAPK1, AIMP2, GRAP2, AHSA1, POLDIP2, MAPK11, MAPK12, MAPK13, CXCL2, GANAB

Caption: Gut surgical manipulation and trauma cause inflammation and increase ATP release that activates P2X2 receptors on enteric glia and induces a reactive glial phenotype termed “enteric gliosis”. In the context of inflammation, ATP activates a P2X2/p38 MAPK pathogenic signaling pathway associated with an increased expression in gliosis markers GFAP, NESTIN, and the release of cytokines like IL‐6 and CXCL2. Enteric gliosis exacerbates neuroinflammation, contributes to immune cell infiltration and that causes postoperative motility disturbances and POI. P2X2 antagonism by ambroxol prevents the ATP‐triggered enteric gliosis and protects against POI.
Paper: A novel P2X2‐dependent purinergic mechanism of enteric gliosis in intestinal inflammation. Reiner Schneider, et al. EMBO Mol Med. 2021 Jan 11;13(1):e12724. PMC7799361, F6
Pathway figure: Purinergic mechanism of enteric gliosis in postoperative ileus
